sulfoquinovose degradation I

Organism: Escherichia coli K-12 MG1655
Source: EcoCyc 27.1

Reaction steps:
1. 6-sulfo-α-D-quinovose <=> 6-sulfo-β-D-quinovose (EC 5.1.3.43; RXN-20061)
   no enzyme is linked to this step in the database
2. 6-sulfo-β-D-quinovose => 6-deoxy-6-sulfo-D-fructose (EC 5.3.1.31; RXN-15296)
   enzyme: sulfoquinovose isomerase, encoded by yihS (b3880); evidence: experimental, PMID 24463506
3. 6-deoxy-6-sulfo-D-fructose + ATP => 6-deoxy-6-sulfo-D-fructose 1-phosphate + ADP + H+ (EC 2.7.1.184; RXN-15297)
   enzyme: 6-deoxy-6-sulfofructose kinase, encoded by yihV (b3883); evidence: experimental, PMID 24463506
4. 6-deoxy-6-sulfo-D-fructose 1-phosphate => (2S)-3-sulfolactaldehyde + glycerone phosphate (EC 4.1.2.57; RXN-15298)
   enzyme: 6-deoxy-6-sulfofructose-1-phosphate aldolase, encoded by yihT (b3881); evidence: experimental, PMID 24463506
5. (2S)-3-sulfolactaldehyde + NADH + H+ => (2S)-2,3-dihydroxypropane-1-sulfonate + NAD+ (EC 1.1.1.373; RXN-15299)
   enzyme: 3-sulfolactaldehyde reductase, encoded by yihU (b3882); evidence: experimental, PMID 24463506

Genes (4): yihS, yihV, yihT, yihU

Identifier: PWY-7446
Synonyms: sulphoglycolysis; sulfoglycolysis; sulfo-EMP pathway
Pathway class: Sulfoquinovose Degradation
Linked pathways: 6-sulfo-α-D-quinovose -> sulfoquinovosyl diacylglycerides and sulfoquinovosyl glycerol degradation; glycerol -> Glycerol Degradation; glycerone phosphate -> glycolysis I (from glucose 6-phosphate); 2,3-dihydroxypropane-1-sulfonate -> excreted
Evidence: experimental
References: PMID 22150877, 30276262, 24463506

Summary:
Sulfoquinovose is a major component of organo-sulfur compounds in nature [PMID 428677]. It is synthesized by higher plants, mosses, ferns, algae and most photosynthetic bacteria and serves as the polar headgroup of the sulfolipid in photosynthetic membranes [PMID 15012227, 17334828].

Bacteria that are able to utilize sulfoquinovose as their sole source of carbon and energy for growth were isolated, and a degradation pathway that is analogous to glycolysis was proposed [PMID 11171207, 14602597].

About this pathway

E. coli can utilize sulfoquinovose as its sole source of carbon and energy for growth. The enzymes involved in this pathway were initially identified by analysis of differences in the proteomes of cultures grown with glucose vs. sulfoquinovose [PMID 24463506]. However, sulfoquinovosyl-glycerol is likely the most abundant compound encountered by the mammalian intestinal microbiota, and it has been shown to be a better source of carbon and energy for E. coli than sulfuquinovose alone [PMID 30276262].

Sulfoquinovosidase initially catalyzes the hydrolysis of the glycerol moiety from sulfoquinovosyl-glycerol. sulfoquinovose isomerase subsequently catalyzes the isomerization of sulfoquinovose to 6-deoxy-6-sulfo-D-fructose. 6-deoxy-6-sulfofructose kinase phosphorylates 6-deoxy-6-sulfo-D-fructose to 6-deoxy-6-sulfo-D-fructose 1-phosphate, which is cleaved by 6-deoxy-6-sulfofructose-1-phosphate aldolase to form glycerone phosphate and (2R)-3-sulfolactaldehyde. 3-sulfolactaldehyde reductase reduces (2R)-3-sulfolactaldehyde to 2,3-dihydroxypropane-1-sulfonate (DHPS) in an NADH-dependent reaction. 

The final products of this pathway are glycerol, glycerone phosphate, which powers the cell via glycolysis I (from glucose 6-phosphate), and DHPS, which is excreted and can be further degraded by other bacteria.

A study that looked at the metabolic consequences of a switch from glycolysis to sulfoglycolysis found that sulfoglycolysis was associated with a significant flux of triose phosphates to gluconeogenesis and an unexpected accumulation of trehalose and glycogen. When the sulfoquinovose was exhausted, the cells shifted back to glycolysis, tapping into the trehalose and glycogen storage carbohydrates [PMID 36728421].
